Cap-binding complex
Type: complex
Organism: Homo sapiens
Identifier: SIGNOR-C440
Members: NCBP2, NCBP1

Curated causal relations that act on it:
- NCBP1 (Nuclear cap-binding protein subunit 1) is a component of Cap-binding complex (complex).
  Evidence (PMID 26382858; Homo sapiens): The cap-binding complex (CBC), consisting of the nuclear cap-binding protein (NCBP) 2 and its adaptor NCBP1, is believed to bind all capped RNA and to be necessary for its processing and intracellular localization.
- NCBP2 (Nuclear cap-binding protein subunit 2) is a component of Cap-binding complex (complex).
  Evidence (PMID 26382858; Homo sapiens): The cap-binding complex (CBC), consisting of the nuclear cap-binding protein (NCBP) 2 and its adaptor NCBP1, is believed to bind all capped RNA and to be necessary for its processing and intracellular localization.